Organism: Methylorubrum extorquens (strain CM4 / NCIMB 13688) (Methylobacterium extorquens)

Sub-pathway: CTP from UDP
Step 2 of 2: CTP synthase, gene pyrG (Mchl_5124), UniProt B7KUU9, EC 6.3.4.2
  UTP + L-glutamine + ATP + H2O = CTP + L-glutamate + ADP + phosphate + 2 H(+) [RHEA:26426]
  L-glutamine + H2O = L-glutamate + NH4(+) [RHEA:15889]
  UTP + NH4(+) + ATP = CTP + ADP + phosphate + 2 H(+) [RHEA:16597]
  Regulation: Allosterically activated by GTP, when glutamine is the substrate; GTP has no effect on the reaction when ammonia is the substrate. The allosteric effector GTP functions by stabilizing the protein conformation that binds the tetrahedral intermediate(s) formed during glutamine hydrolysis. Inhibited by the product CTP, via allosteric rather than competitive inhibition.
  Evidence for the pathway: by sequence model

Pathway: CTP biosynthesis via de novo pathway (pyrimidine metabolism) in Methylorubrum extorquens (strain CM4 / NCIMB 13688) (Methylobacterium extorquens).
